Mathematical analysis of canine atrial action potentials: rate, regional factors, and electrical remodeling (CellML model, repository CardiacModelling/ical-model-review)

Publication: PMID 11009464

This CellML runs in both OpenCell and COR but there are several unit inconsistencies. Further curation is required to get the model to run to recreate the published results.
ABSTRACT: Dogs have been used extensively to study atrial arrhythmias, but there are no published mathematical models of the canine atrial action potential (AP). To obtain insights into the ionic mechanisms governing canine atrial AP properties, we incorporated formulations of K(+), Na(+), Ca(2+), and Cl(-) currents, based on measurements in canine atrial myocytes, into a mathematical model of the AP. The rate-dependent behavior of model APs corresponded to experimental measurements and pointed to a central role for L-type Ca(2+) current inactivation in rate adaptation. Incorporating previously described regional ionic current variations into the model largely reproduced AP forms characteristic of the corresponding right atrial regions (appendage, pectinate muscle, crista terminalis, and atrioventricular ring). When ionic alterations induced by tachycardia-dependent remodeling were incorporated, the model reproduced qualitatively the AP features constituting the cellular substrate for atrial fibrillation. We conclude that this ionic model of the canine atrial AP agrees well with experimental measurements and gives potential insights into mechanisms underlying functionally important electrophysiological phenomena in canine atrium.
The complete original paper reference is cited below:
Mathematical analysis of canine atrial action potentials: rate, regional factors, and electrical remodeling, Rafael J. Ramirez, Stanley Nattel and Marc Courtemanche, 2000, American Journal of Physiology, 279, H1767-H1785. PubMed ID: 11009464

Component membrane
  values: V = -83.53 millivolt, R = 8.3143 joule per mole kelvin, T = 310 kelvin, F = 96.4867 coulomb per millimole, Cm = 100 picoF, stim_start = 50 millisecond, stim_end = 50000 millisecond, stim_period = 1000 millisecond, stim_duration = 2 millisecond, stim_amplitude = -2000 picoA per picoF
  i_stim = {stim_amplitude if time >= stim_start and time <= stim_end and time - stim_start - floor((time - stim_start) / stim_period) * stim_period <= stim_duration; otherwise 0}
  d(V)/dtime = (-(i_Na + i_K1 + i_to + i_Kur_d + i_Kr + i_Ks + i_Ca + i_Cl_Ca + i_p_Ca + i_NaCa + i_NaK + i_B_Na + i_B_Ca + i_stim)) / Cm
Component fast_sodium_current
  values: g_Na = 7.8 nanoS per picoF
  i_Na = g_Na * m^3 * h * j * (V - E_Na)
  E_Na = R * T / F * ln(Na_o / Na_i)
Component fast_sodium_current_m_gate
  values: m = 0.001972
  alpha_m = 0.32 * (V + 47.13) / (1 - exp((-0.1) * (V + 47.13)))
  beta_m = 0.08 * exp(V / (-11))
  d(m)/dtime = alpha_m * (1 - m) - beta_m * m
Component fast_sodium_current_h_gate
  values: h = 0.9791
  alpha_h = {0.135 * exp((V + 80) / (-6.8)) if V < -40; otherwise 0}
  beta_h = {3.56 * exp(0.079 * V) + 310000 * exp(0.35 * V) if V < -40; otherwise 1 / (0.13 * (1 + exp((V + 10.66) / (-11.1))))}
  d(h)/dtime = alpha_h * (1 - h) - beta_h * h
Component fast_sodium_current_j_gate
  values: j = 0.9869
  alpha_j = {((-127140) * exp(0.2444 * V) - 3.474e-05 * exp((-0.04391) * V)) / (1 + exp(0.311 * (V + 79.23))) * (V + 37.78) if V < -40; otherwise 0}
  beta_j = {0.1212 * exp((-0.01052) * V) / (1 + exp((-0.1378) * (V + 40.14))) if V < -40; otherwise 0.3 * exp((-2.535e-07) * V) / (1 + exp((-0.1) * (V + 32)))}
  d(j)/dtime = alpha_j * (1 - j) - beta_j * j
Component time_independent_potassium_current
  values: g_K1 = 0.15 nanoS per picoF
  i_K1 = g_K1 * (V - E_K) / (1 + exp(0.07 * (V + 80)))
  E_K = R * T / F * ln(K_o / K_i)
Component transient_outward_K_current
  values: g_to = 0.19824 nanoS per picoF
  i_to = g_to * oa^3 * oi * (V - E_K)
Component transient_outward_K_current_oa_gate
  values: oa = 0.07164
  d(oa)/dtime = (oa_infinity - oa) / tau_oa
  alpha_oa = 0.65 * (exp((V + 18) / (-8.5)) + exp((V - 16) / (-59)))^(-1)
  beta_oa = 1.2 * (2.2 + exp((V + 75) / 18))^(-1)
  tau_oa = (alpha_oa + beta_oa)^(-1)
  oa_infinity = (1 + exp((V + 0.5) / (-10.5)))^((-1) / 3)
Component transient_outward_K_current_oi_gate
  values: oi = 0.998
  d(oi)/dtime = (oi_infinity - oi) / tau_oi
  alpha_oi = (6.2 + exp((V + 105.2) / 9.85))^(-1)
  beta_oi = (7.54 + exp((V - 8.89) / (-12.87)))^(-1)
  tau_oi = (alpha_oi + beta_oi)^(-1)
  oi_infinity = (1 + exp((V + 43.377) / 6.45))^(-1)
Component ultrarapid_delayed_rectifier_K_current
  i_Kur_d = g_Kur_d * ua^3 * ui * (V - E_K)
  g_Kur_d = 0.00855 + 0.0779 / (1 + exp((V + 11) / (-16)))
Component ultrarapid_delayed_rectifier_K_current_ua_gate
  values: ua = 0.05869
  d(ua)/dtime = (ua_infinity - ua) / tau_ua
  alpha_ua = 1.47 * (exp((V + 33.2) / (-30.63)) + exp((V - 27.6) / (-30.65)))^(-1)
  beta_ua = 0.42 * (exp((V + 26.64) / 2.49) + exp((V + 44.41) / 20.36))^(-1)
  tau_ua = (alpha_ua + beta_ua)^(-1)
  ua_infinity = (1 + exp((V + 2.81) / (-9.49)))^((-1) / 3)
Component ultrarapid_delayed_rectifier_K_current_ui_gate
  values: ui = 0.9987
  d(ui)/dtime = (ui_infinity - ui) / tau_ui
  alpha_ui = (21 + exp((V - 185) / (-28)))^(-1)
  beta_ui = exp((V - 158) / 16)
  tau_ui = (alpha_ui + beta_ui)^(-1)
  ui_infinity = (1 + exp((V - 99.45) / 27.48))^(-1)
Component rapid_delayed_rectifier_K_current
  values: g_Kr = 0.06984 nanoS per picoF
  i_Kr = g_Kr * xr * (0.07 + 0.58 / (1 + exp((V + 15) / 22.4))) * (V - E_K)
Component rapid_delayed_rectifier_K_current_xr_gate
  values: xr = 7.433e-07
  d(xr)/dtime = (xr_infinity - xr) / tau_xr
  alpha_xr = 0.04 * (V - 248) / (1 - exp((V - 248) / (-28)))
  beta_xr = 0.028 * (V + 163) / (exp((V + 163) / 21) - 1)
  tau_xr = (alpha_xr + beta_xr)^(-1)
  xr_infinity = (1 + exp((V + 7.654) / (-5.377)))^(-1)
Component slow_delayed_rectifier_K_current
  values: g_Ks = 0.0561 nanoS per picoF
  i_Ks = g_Ks * xs^2 * (V - E_K)
Component slow_delayed_rectifier_K_current_xs_gate
  values: xs = 0.01791
  d(xs)/dtime = (xs_infinity - xs) / tau_xs
  alpha_xs = 1e-05 * (V + 28.5) / (1 - exp((V + 28.5) / (-115)))
  beta_xs = 0.00023 * (V + 28.5) / (exp((V + 28.5) / 3.3) - 1)
  tau_xs = (alpha_xs + beta_xs)^(-1)
  xs_infinity = (1 + exp((V - 13) / (-12)))^(-0.5)
Component sarcolemmal_Ca_current
  values: g_Ca = 0.24 nanoS per picoF
  i_Ca = g_Ca * open_prob * driving_term_ohmic
  open_prob = d * f * f_Ca
  driving_term_ohmic = V - 65
Component sarcolemmal_Ca_current_d_gate
  values: d = 4.757e-06
  d(d)/dtime = (d_infinity - d) / tau_d
  d_infinity = (1 + exp((V + 10) / (-6)))^(-1)
  tau_d = (1 - exp((V + 10) / (-6.24))) / (0.035 * (V + 10) * (1 + exp((V + 10) / (-6.24))))
Component sarcolemmal_Ca_current_f_gate
  values: f = 0.9999
  d(f)/dtime = (f_infinity - f) / tau_f
  f_infinity = (1 + exp((V + 24.6) / 6.2))^(-1)
  tau_f = 400 * (1 + 4.5 * exp((-0.0007) * (V - 9)^2))^(-1)
Component sarcolemmal_Ca_current_f_Ca_gate
  values: f_Ca = 0.7484, tau_f_Ca = 2 millisecond
  d(f_Ca)/dtime = (f_Ca_infinity - f_Ca) / tau_f_Ca
  f_Ca_infinity = 0.29 + 0.8 * (1 + exp((Ca_i - 0.00012) / 6e-05))^(-1)
Component Ca_activated_Cl_current
  values: g_Cl_Ca = 0.3 nanoS per picoF
  i_Cl_Ca = g_Cl_Ca * q_Ca * (V - E_Cl)
  E_Cl = R * T / ((-1) * F) * ln(Cl_o / Cl_i)
Component Ca_activated_Cl_current_q_Ca_gate
  values: q_Ca = 0
  q_Ca_infinity = 1 - (1 + (Fn / 1.1e-10)^3)^(-1)
Component sodium_potassium_pump
  values: Km_Na_i = 10 millimolar, Km_K_o = 1.5 millimolar, i_NaK_max = 0.6 picoA per picoF
  i_NaK = i_NaK_max * f_NaK * 1 / (1 + (Km_Na_i / Na_i)^1.5) * K_o / (K_o + Km_K_o)
  f_NaK = (1 + 0.1245 * exp((-0.1) * F * V / (R * T)) + 0.0365 * sigma * exp((-F) * V / (R * T)))^(-1)
  sigma = 1 / 7 * (exp(Na_o / 67.3) - 1)
Component Na_Ca_exchanger_current
  values: I_NaCa_max = 1600 picoA per picoF, K_mNa = 87.5 millimolar, K_mCa = 1.38 millimolar, K_sat = 0.1
  i_NaCa = I_NaCa_max * (exp(0.35 * F * V / (R * T)) * Na_i^3 * Ca_o - exp((-0.65) * F * V / (R * T)) * Na_o^3 * Ca_i) / ((K_mNa^3 + Na_o^3) * (K_mCa + Ca_o) * (1 + K_sat * exp((-0.65) * V * F / (R * T))))
Component background_currents
  values: g_B_Na = 0.000674 nanoS per picoF, g_B_Ca = 0.00113 nanoS per picoF
  i_B_Na = g_B_Na * (V - E_Na)
  i_B_Ca = g_B_Ca * (V - E_Ca)
  E_Ca = R * T / (2 * F) * ln(Ca_o / Ca_i)
Component Ca_pump_current
  values: i_p_Ca_max = 0.275 picoA per picoF
  i_p_Ca = i_p_Ca_max * Ca_i / (0.0005 + Ca_i)
Component Ca_release_current_from_JSR
  values: K_rel = 30 per millisecond, V_rel = 96.48 micrometre 3
  i_rel = K_rel * u^2 * v * w * (Ca_rel - Ca_i)
  Fn = 1e-12 * V_rel * i_rel - 5e-13 * (1 / (2 * F) * i_Ca - 1 / (5 * F) * i_NaCa)
Component Ca_release_current_from_JSR_u_gate
  values: u = 0
  d(u)/dtime = (u_infinity - u) / tau_u
  tau_u = 8
  u_infinity = (1 + exp((Fn - 3.4175e-13) / (-1.367e-15)))^(-1)
Component Ca_release_current_from_JSR_v_gate
  values: v = 1
  d(v)/dtime = (v_infinity - v) / tau_v
  tau_v = 1.91 + 2.09 * (1 + exp((Fn - 3.4175e-13) / (-1.367e-15)))^(-1)
  v_infinity = 1 - (1 + exp((Fn - 6.835e-14) / (-1.367e-15)))^(-1)
Component Ca_release_current_from_JSR_w_gate
  values: w = 0.9993
  d(w)/dtime = (w_infinity - w) / tau_w
  tau_w = (6 - 6 * exp((V - 7.9) / (-5))) / ((1 + 0.3 * exp((V - 7.9) / (-5))) * (V - 7.9))
  w_infinity = 1 - (1 + exp((V - 40) / (-17)))^(-1)
Component transfer_current_from_NSR_to_JSR
  values: tau_tr = 180 millisecond
  i_tr = (Ca_up - Ca_rel) / tau_tr
Component Ca_uptake_current_by_the_NSR
  values: I_up_max = 0.005 picoA per picoF, K_up = 0.00092 millimolar
  i_up = I_up_max / (1 + K_up / Ca_i)
Component Ca_leak_current_by_the_NSR
  values: Ca_up_max = 15 millimolar
  i_up_leak = I_up_max * Ca_up / Ca_up_max
Component Ca_buffers
  values: CMDN_max = 0.045 millimolar, TRPN_max = 0.35 millimolar, CSQN_max = 10 millimolar, Ca_CMDN = 0.001856 millimolar, Ca_TRPN = 0.007022 millimolar, Ca_CSQN = 6.432 millimolar
  d(Ca_CMDN)/dtime = 200 * Ca_i * (1 - Ca_CMDN / CMDN_max) - 0.476 * Ca_CMDN / CMDN_max
  J_Ca_CMDN = d(Ca_CMDN)/dtime
  d(Ca_TRPN)/dtime = 78.4 * Ca_i * (1 - Ca_TRPN / TRPN_max) - 0.392 * Ca_TRPN / TRPN_max
  J_Ca_TRPN = d(Ca_TRPN)/dtime
  d(Ca_CSQN)/dtime = 0.48 * Ca_rel * (1 - Ca_CSQN / CSQN_max) - 0.4 * Ca_CSQN / CSQN_max
  J_Ca_CSQN = d(Ca_CSQN)/dtime
Component intracellular_ion_concentrations
  values: Na_i = 11.75 millimolar, Ca_i = 0.0001024 millimolar, Cl_i = 29.26 millimolar, K_i = 138.4 millimolar, Ca_rel = 1.502 millimolar, Ca_up = 1.502 millimolar, V_i = 13668 micrometre 3, V_rel = 96.48 micrometre 3, V_up = 1109.52 micrometre 3
  d(Na_i)/dtime = ((-3) * i_NaK - (3 * i_NaCa + i_B_Na + i_Na)) / (V_i * F)
  d(K_i)/dtime = (2 * i_NaK - (i_K1 + i_to + i_Kur_d + i_Kr + i_Ks)) / (V_i * F)
  d(Cl_i)/dtime = i_Cl_Ca / (V_i * F)
  d(Ca_i)/dtime = (2 * i_NaCa - (i_p_Ca + i_Ca + i_B_Ca)) / (2 * V_i * F) + (V_up * (i_up_leak - i_up) + i_rel * V_rel) / V_i - (TRPN_max * J_Ca_TRPN + CMDN_max * J_Ca_CMDN)
  d(Ca_up)/dtime = i_up - (i_up_leak + i_tr * V_rel / V_up)
  d(Ca_rel)/dtime = i_tr - (i_rel + 31 * J_Ca_CSQN)
Component standard_ionic_concentrations
  values: Na_o = 140 millimolar, Ca_o = 1.8 millimolar, K_o = 5.4 millimolar, Cl_o = 132 millimolar